Pyridoxine 5'-phosphate biosynthesis in Corynebacterium glutamicum (strain R)

Class: Cofactor biosynthesis

Sub-pathway: pyridoxine 5'-phosphate from D-erythrose 4-phosphate
Step 3 of 5: Phosphoserine aminotransferase, gene serC (cgR_0942), UniProt A4QCG9, EC 2.6.1.52
  O-phospho-L-serine + 2-oxoglutarate = 3-phosphooxypyruvate + L-glutamate [RHEA:14329]
  4-(phosphooxy)-L-threonine + 2-oxoglutarate = (R)-3-hydroxy-2-oxo-4-phosphooxybutanoate + L-glutamate [RHEA:16573]
  Cofactors: pyridoxal 5'-phosphate
  Location: Cytoplasm
  Evidence for the pathway: by sequence model
